Reaction: H2O + 2'-Deoxyguanosine 3'-phosphate <-> Phosphate + 2'-Deoxyuridine (SABIO-RK)